Candidate Mus musculus genes, from OCR of the figure and alias matching: Spt, oh, Heph

Caption: Iron and sphingolipids interplay in response to inflammation and hypoxia. A correct adaptation to hypoxia results in the inhibition of the regulator peptide hepcidin (line 1). Hepcidin main action is the reduction of the outflow of the intracellular ferrous iron (Fe2+), which is mediated by ferroportin (Fpn). Therefore, if Fpn is less inhibited, iron can be released in the blood stream, bound to the trasporter fransferrin (Tf) in its ferric form (Fe3+), and then reach the bone marrow, to contribute to the hematopoietic response. On the other hand, inflammation induces an increase in hepcidin, which blocks such adaptation. Both inflammation and hypoxia are sources of oxidative stress (lines 2a and 2b). An excess of intracellular iron can be a further source of oxidative stress, through the Fenton reaction (showed at the bottom). Both inflammation and hypoxia increase the production of Ceramide (Cer, lines 3a and 3b) derived by a de novo biosynthetic pathway, mediated by serin palmitoyl transferase (SPT) in the endoplasmic reticulum (ER), and by the hydrolysis of sphingomyelin (SM), mediated by neutral sphingomyelinase (nSMase). Cer accumulation promotes hepcidin expression (line 4) with a consequent increase in intracellular iron content, which, in turn, triggers Cer production (via activation of SM hydrolysis) in a vicious loop. Furthermore, ceramidase (CDase) converts Cer in sphingosine (Sph), which is phosphorylated by sphingosine kinase 1 (SK1) to produce sphingosine 1 phosphate (S1P). S1P acts as an oxygen-independent regulator of HIFs.
Paper: Iron and Sphingolipids as Common Players of (Mal)Adaptation to Hypoxia in Pulmonary Diseases. Sara Ottolenghi, et al. Int J Mol Sci. 2020 Jan;21(1):307. PMC6981703, F1
Pathway figure: Iron and sphingolipids interplay in response to inflammation and hypoxia
